Pathway figure: Unified therapeutic theory for treating cancer via master regulators of the universal apoptosis network
Paper: A unified therapeutic theory for treating cancer via master regulators of the universal apoptosis network. Davis Joseph, et al. Cell Death Discov. 2026;12(NA). PMC13168256, F1
Text mining of the figure suggests these Homo sapiens genes: ELAVL1, ANP32A, TNFSF13, ANP32B, NUP42, XPO1

Caption: A comprehensive new biochemical flowsheet of the mechanistic pathway for the shuttling of the Human antigen R (HuR) protein outside of the nucleus
